BRCA2 (BRCA2 DNA repair associated)
Homo sapiens, TRRUST v2

Content: regulatory links found by sentence-based text mining and checked by hand

Targets, direction not stated (4):
- DMC1 (DNA meiotic recombinase 1): PMID 17541404
- PSMD3 (proteasome 26S subunit, non-ATPase 3): PMID 17563742
- PSMD6 (proteasome 26S subunit, non-ATPase 6): PMID 17563742
- RAD51 (RAD51 recombinase): PMID 12967658, 17515904, 19628690, 20729859
